Reactive Oxygen Species
Epinephelus fuscoguttatus x Epinephelus lanceolatus, Comparative Toxicogenomics Database, MeSH D017382

Effects on cell and tissue processes:
- [[Cadmium Chloride results in increased abundance of Cadmium] which results in increased detection of oxidative stress] which results in increased abundance of Reactive Oxygen Species, in Gills, Cells, Cultured (PMID 33396134)
